Automatic matches of the figure's words to Homo sapiens gene names (unchecked): RHOA, ARHGAP35, SRC

Caption: Summary of nonenzymatic effects of cell surface tTG on RhoA activity. Activation of RhoA by integrin-associated tTG is mediated by formation of integrin clusters and down-regulation of the Src-p190RhoGAP signaling pathway. The light, gray, and dark ovals, rectangles, and squares for Src, p190RhoGAP, and RhoA reflect their relative activities in the order of increase.
Paper: Cell Surface Transglutaminase Promotes RhoA Activation via Integrin Clustering and Suppression of the Src–p190RhoGAP Signaling Pathway. Anna Janiak, et al. Mol Biol Cell. 2006 Apr;17(4):1606-1619. PMC1415321, Figure 12
Pathway figure: Summary of nonenzymatic effects of cell surface tTG on RhoA activity
